Pathway: glycerophospholipid metabolism
Organism: Levilactobacillus brevis (strain ATCC 367 / BCRC 12310 / CIP 105137 / JCM 1170 / LMG 11437 / NCIMB 947 / NCTC 947) (Lactobacillus brevis)

Class: Membrane lipid metabolism

Member: Glycerol-3-phosphate dehydrogenase [NAD(P)+], gene gpsA (LVIS_0643), UniProt Q03SN4, EC 1.1.1.94
  dihydroxyacetone phosphate + NADH + H(+) => sn-glycerol 3-phosphate + NAD(+) [RHEA:11092]
  dihydroxyacetone phosphate + NADPH + H(+) => sn-glycerol 3-phosphate + NADP(+) [RHEA:11096]
  Location: Cytoplasm
  Evidence for the pathway: by sequence model
